Regulog: Fur - Pasteurellales
Species: Pasteurellales
Database: RegPrecise 3
Biological process: Iron homeostasis
Effector: Iron ion, (Fe2+)
Regulator family: FUR
Regulator type: Transcription factor
Regulation mode: repressor (activator)
Genomes: Haemophilus influenzae Rd KW20 (20 genes); Mannheimia succiniciproducens MBEL55E (14 genes); Haemophilus somnus 2336 (17 genes); Haemophilus ducreyi 35000HP (11 genes); Pasteurella multocida subsp. multocida str. Pm70 (41 genes); Actinobacillus succinogenes 130Z (11 genes); Actinobacillus pleuropneumoniae serovar 7 str. AP76 (37 genes); Haemophilus parasuis SH0165 (13 genes); Aggregatibacter aphrophilus NJ8700 (31 genes)
Most common sites: GAAATTCATTCTCAATTAT, GATAATAATTCTTATTGAC, GAAATTGAGAATAATTCTT, GAGAATAATTCTTATTGAC, AAAAATGATTTTCTTTTAT, ATGTATAATAATTATTATC

Regulated gene orthologs, most conserved first:
- exbB (Ferric siderophore transport system, biopolymer transport protein ExbB): 7 of 9 genomes (HI0253, MS0515, HSM_1102, HD0329, PM1186, APP7_0078, NT05HA_1575)
- exbD (TonB system transport protein ExbD type-2/biopolymer transport protein): 7 of 9 genomes (HI0252, MS0514, HSM_1101, HD0328, PM1187, APP7_0077, NT05HA_1574)
- tonB (Ferric siderophore transport system, periplasmic binding protein TonB): 7 of 9 genomes (HI0251, MS0513, HSM_1100, HD0327, PM1188, APP7_0076, NT05HA_1573)
- sitA (Manganese ABC transporter, periplasmic-binding protein SitA): 7 of 9 genomes (HI0362, HSM_0199, HD1816, PM0400, APP7_0274, HAPS_1097, NT05HA_0397)
- sitB (Manganese ABC transporter, ATP-binding protein SitB): 7 of 9 genomes (HI0361, HSM_0198, HD1817, PM0399, APP7_0273, HAPS_1098, NT05HA_0396)
- hpt (Hypoxanthine-guanine phosphoribosyltransferase (EC 2.4.2.8)): 6 of 9 genomes (HI1153, MS0683, PM0121, Asuc_0811, APP7_0722, NT05HA_1447)
- tyrS (Tyrosyl-tRNA synthetase (EC 6.1.1.1)): 6 of 9 genomes (HI1610, HD0693, Asuc_1827, APP7_1484, HAPS_1651, NT05HA_0976)
- sitC (Manganese ABC transporter, inner membrane permease protein SitC): 5 of 9 genomes (HI0360, HSM_0197, PM0398, HAPS_1099, NT05HA_0395)
- sitD (Manganese ABC transporter, inner membrane permease protein SitD): 5 of 9 genomes (HI0359, HSM_0196, PM0397, HAPS_1100, NT05HA_0394)
- hugZ (Putative heme iron utilization protein): 5 of 9 genomes (HI0854, HSM_1169, PM0042, APP7_1104, HAPS_1056)
- cjrC (TonB-dependent receptor): 4 of 9 genomes (HI1217, HSM_0047, HAPS_1568, NT05HA_2308)
- ftr1 (High-affinity Fe2+/Pb2+ permease): 4 of 9 genomes (PM0453, Asuc_1663, APP7_0710, NT05HA_0572)
- nrfA (Cytochrome c552 precursor (EC 1.7.2.2)): 3 of 9 genomes (HI1069, MS1819, PM0023)
- nrfB (Cytochrome c-type protein NrfB precursor): 3 of 9 genomes (HI1068, MS1818, PM0024)
- nrfC (NrfC protein): 3 of 9 genomes (HI1067, MS1817, PM0025)
- nrfD (NrfD protein): 3 of 9 genomes (HI1066, MS1816, PM0026)
- hemR (TonB-dependent hemin receptor, outer membrane protein): 3 of 9 genomes (HI0113, HD0388, PM0576)
- ceuB (ABC-type enterochelin transport system, permease component): 3 of 9 genomes (MS0792, APP7_0757, NT05HA_1147)
- ceuC (ABC-type enterochelin transport system, permease component): 3 of 9 genomes (MS0793, APP7_0758, NT05HA_1148)
- ceuD (ABC-type enterochelin transport system, ATPase component): 3 of 9 genomes (MS0794, APP7_0759, NT05HA_1149)
- ceuA (ABC-type enterochelin transport system, periplasmic component): 3 of 9 genomes (MS0795, APP7_0756, NT05HA_1146)
- hpuB (Hemoglobin-haptoglobin utilization protein B): 3 of 9 genomes (HSM_1988, PM0741, APP7_2041)
- hugX (Putative heme iron utilization protein): 3 of 9 genomes (HSM_1170, PM0298, HAPS_1055)
- hgp (Probable hemoglobin and hemoglobin-haptoglobin-binding protein, TonB-dependent receptor): 3 of 9 genomes (HD2025, PM0300, APP7_1103)
- tpd (Uncharacterized protein probably involved in high-affinity Fe2+ transport): 3 of 9 genomes (PM0452, Asuc_1664, NT05HA_0571)
- COG4393 (integral membrane protein): 3 of 9 genomes (PM0451, Asuc_1665, NT05HA_0570)
- salY (ABC-type antimicrobial peptide transport system, permease component): 3 of 9 genomes (PM0450, Asuc_1666, NT05HA_0569)
- lolE (ABC-type transport system, involved in lipoprotein release, permease component): 3 of 9 genomes (PM0449, Asuc_1667, NT05HA_0568)
- salX (ABC-type antimicrobial peptide transport system, ATPase component): 3 of 9 genomes (PM0448, Asuc_1668, NT05HA_0567)
- tpx (Putative thioredoxin precursor): 3 of 9 genomes (PM0447, Asuc_1669, NT05HA_0566)
- PF00034 (Cytochrome C553 (soluble cytochrome f)): 3 of 9 genomes (PM0446, Asuc_1670, NT05HA_0565)
- nrfE (Cytochrome c-type heme lyase subunit nrfE, nitrite reductase complex assembly): 2 of 9 genomes (MS1815, PM0027)
- fhuC (Ferrichrome ABC transport system, ATP-binding protein): 2 of 9 genomes (MS1201, APP7_2100)
- fbpA (Ferric iron ABC transporter, iron-binding protein): 2 of 9 genomes (HSM_1250, PM0051)
- fbpB (Ferric iron ABC transporter, permease protein): 2 of 9 genomes (HSM_1249, PM0050)
- fbpC (Ferric iron ABC transporter, ATP-binding protein): 2 of 9 genomes (HSM_1248, PM0049)
- irp (iron-regulated outer membrane protein/TonB-dependent receptor): 2 of 9 genomes (HSM_1962, APP7_0978)
- ssb (Single-stranded DNA-binding protein): 2 of 9 genomes (HD1285, APP7_0845)
- hutW (Radical SAM family protein HutW, similar to coproporphyrinogen III oxidase, oxygen-independent, associated with heme uptake / Putative heme iron utilization protein # hutX): 2 of 9 genomes (HD0037, APP7_1583)
- COG0702 (hypothetical protein): 2 of 9 genomes (HD0038, APP7_1582)
- hmuT (Hemin-binding periplasmic protein hmuT precursor): 2 of 9 genomes (PM1078, HAPS_1572)
- hmuU (Hemin transport system permease protein hmuU): 2 of 9 genomes (PM1079, HAPS_1571)
- hmuV (hemin transport system ATP-binding protein HmuV): 2 of 9 genomes (PM1080, HAPS_1570)
- hasR (Iron siderophore receptor protein, TonB-dependent receptor): 2 of 9 genomes (PM1622, NT05HA_1311)
- fecB (Iron(III) dicitrate transport system, periplasmic iron-binding protein FecB (TC 3.A.1.14.1)): 2 of 9 genomes (PM0131, NT05HA_1294)
- fecC (Iron(III) dicitrate transport system permease protein FecC (TC 3.A.1.14.1)): 2 of 9 genomes (PM0130, NT05HA_1295)
- fecD (ABC transporter, iron chelate uptake transporter (FeCT) family, permease protein): 2 of 9 genomes (PM0129, NT05HA_1296)
- fecE (Iron(III) dicitrate transport ATP-binding protein FecE (TC 3.A.1.14.1)): 2 of 9 genomes (PM0128, NT05HA_1297)
- nrdB (Ribonucleotide reductase of class Ia (aerobic), beta subunit (EC 1.17.4.1)): 2 of 9 genomes (APP7_0149, NT05HA_0828)
- nrdA (Ribonucleotide reductase of class Ia (aerobic), alpha subunit (EC 1.17.4.1)): 2 of 9 genomes (APP7_0150, NT05HA_0827)
- hbp (Hemoglobin-binding protein, TonB-dependent receptor): 1 of 9 genomes (HI0712)
- iga (Immunoglobulin A1 protease autotransporter (EC 3.4.21.72)): 1 of 9 genomes (HI0990)
- hgp2 (Probable hemoglobin and hemoglobin-haptoglobin-binding protein, TonB-dependent receptor): 1 of 9 genomes (HI0661)
- hgpB (Probable hemoglobin and hemoglobin-haptoglobin-binding protein, TonB-dependent receptor): 1 of 9 genomes (PM0337)
- lldD (L-lactate dehydrogenase (EC 1.1.2.3)): 1 of 9 genomes (PM0288)
- cbiK (ABC-type Co2+ transport system, periplasmic component): 1 of 9 genomes (Asuc_0426)
- fcuA (Ferrichrome receptor, TonB-dependent): 1 of 9 genomes (APP7_0606)
- hex (Beta-hexosaminidase (EC 3.2.1.52)): 1 of 9 genomes (APP7_1152)
- pbg (Porphobilinogen deaminase (EC 2.5.1.61)): 1 of 9 genomes (APP7_1067)
- hemX (Uroporphyrinogen III synthase HEM4): 1 of 9 genomes (APP7_1066)
- hemY (HemY protein): 1 of 9 genomes (APP7_1064)
- COG2822 (Predicted periplasmic lipoprotein involved in iron transport): 1 of 9 genomes (APP7_0708)
- COG2387 (Predicted iron-dependent peroxidase): 1 of 9 genomes (APP7_0709)
- fhuD (Ferrichrome ABC transport system, periplasmic component): 1 of 9 genomes (APP7_2101)
- Asuc_1018 (Ferrichrome ABC transport system, permease protein): 1 of 9 genomes (APP7_2102)
- fhuA (Ferrichrome-iron receptor, TonB-dependent): 1 of 9 genomes (APP7_2103)
- icdA (Isocitrate dehydrogenase [NADP] (EC 1.1.1.42)): 1 of 9 genomes (HAPS_2276)
- cjrA (hypothetical protein): 1 of 9 genomes (HAPS_1569)
- hgpA (Probable hemoglobin and hemoglobin-haptoglobin-binding protein, TonB-dependent receptor): 1 of 9 genomes (NT05HA_1269)
- cirA (Outer membrane receptor proteins, mostly Fe transport, TonB-dependent): 1 of 9 genomes (NT05HA_1365)
